Curated chemical-gene interactions, Comparative Toxicogenomics Database
Organism: Canis lupus familiaris

Effects on cell and tissue processes:
- [Polychlorinated Biphenyls affects ornithine biosynthetic process] which results in decreased abundance of the compound, in Brain (PMID 31195005)
- [[Polychlorinated Biphenyls co-treated with Phenobarbital] affects ornithine biosynthetic process] which results in decreased abundance of the compound, in Brain (PMID 31195005)

Compound: Ornithine (MeSH D009952)
